SULT1E1: innate immunity interactions
Curated in InnateDB. Organism: Homo sapiens.

- SULT1E1 interacts with ORMDL3 (transcriptional regulation; ORMDL3 dna). chromatin immunoprecipitation assay, epithelial cell of lung, lung adenocarcinoma cell line, PMID 22546552